Cholesterol (part 3 of 5)
Mus musculus, Comparative Toxicogenomics Database, MeSH D002784

- 3-(4-(4-(3-methyl-1-phenyl-1H-pyrazol-5-yl)piperazin-1-yl)pyrrolidin-2-ylcarbonyl)thiazolidine inhibits the reaction [[Dietary Fats results in decreased cholesterol homeostasis] which results in increased abundance of Cholesterol], in Plasma (PMID 32639145)
- 5-(3-methoxy-5-(4-methoxystyryl)phenoxy)-2,2-dimethylpentanoic acid analog inhibits the reaction [[Dietary Fats results in decreased cholesterol homeostasis] which results in increased abundance of Cholesterol], in Liver (PMID 30745416)
- 5-(3-methoxy-5-(4-methoxystyryl)phenoxy)-2,2-dimethylpentanoic acid analog inhibits the reaction [[Dietary Fats results in decreased cholesterol homeostasis] which results in increased abundance of Cholesterol], in Serum (PMID 30745416)
- 5-(3-methoxy-5-(4-methoxystyryl)phenoxy)-2,2-dimethylpentanoic acid analog inhibits the reaction [[[Methionine deficiency co-treated with Choline deficiency] results in decreased cholesterol homeostasis] which results in increased abundance of Cholesterol], in Liver (PMID 30745416)
- Acetylcysteine inhibits the reaction [[[bisphenol A co-treated with Dietary Fats co-treated with Cholesterol co-treated with Cholic Acid] affects cholesterol homeostasis] which results in increased abundance of Cholesterol], in Serum (PMID 35622622)
- Acetylcysteine inhibits the reaction [[[bisphenol A co-treated with Dietary Fats co-treated with Cholesterol co-treated with Cholic Acid] affects cholesterol homeostasis] which results in increased abundance of Cholesterol], in Liver (PMID 35622622)
- Anticholesteremic Agents inhibits the reaction [[[Dietary Fats co-treated with Dietary Sucrose] results in decreased cholesterol homeostasis] which results in increased abundance of Cholesterol], in Liver (PMID 28275691)
- Anticholesteremic Agents inhibits the reaction [[[Dietary Fats co-treated with Dietary Sucrose] results in decreased cholesterol homeostasis] which results in increased abundance of Cholesterol], in Plasma (PMID 28275691)
- [aristolochic acid I results in decreased cholesterol homeostasis] which results in increased abundance of Cholesterol, in Blood (PMID 31009690)
- [Atorvastatin affects cholesterol homeostasis] which results in decreased abundance of Cholesterol, in Serum (PMID 25319454)
- Atorvastatin inhibits the reaction [[Dietary Fats affects cholesterol homeostasis] which results in increased abundance of Cholesterol], in Plasma (PMID 28554169)
- Atorvastatin inhibits the reaction [[Dietary Fats affects cholesterol homeostasis] which results in increased abundance of Cholesterol], in Liver (PMID 28554169)
- [Berberine results in decreased cholesterol homeostasis] which results in increased abundance of Cholesterol, in Serum (PMID 28038998)
- Bezafibrate inhibits the reaction [[Dietary Fats affects cholesterol homeostasis] which results in increased abundance of Cholesterol], in Liver (PMID 28554169)
- [bisphenol A affects cholesterol homeostasis] which results in decreased abundance of Cholesterol, in Plasma (PMID 27641926)
- [[bisphenol A co-treated with Dietary Fats co-treated with Cholesterol co-treated with Cholic Acid] affects cholesterol homeostasis] which results in increased abundance of Cholesterol, in Liver (PMID 35622622)
- [[bisphenol A co-treated with Dietary Fats co-treated with Cholesterol co-treated with Cholic Acid] affects cholesterol homeostasis] which results in increased abundance of Cholesterol, in Serum (PMID 35622622)
- [bisphenol A results in decreased cholesterol homeostasis] which results in increased abundance of Cholesterol, in Serum (PMID 27502578, 32540565)
- [bisphenol A results in decreased cholesterol homeostasis] which results in increased abundance of Cholesterol, in Liver (PMID 32540565)
- [Carbon Tetrachloride results in decreased cholesterol homeostasis] which results in increased abundance of Cholesterol, in Blood (PMID 29250925)
- carnosol inhibits the reaction [[Dietary Fats results in decreased cholesterol homeostasis] which results in increased abundance of Cholesterol], in Serum (PMID 34678374)
- caryophyllene inhibits the reaction [[[Lipopolysaccharides co-treated with Dietary Fats] results in decreased cholesterol homeostasis] which results in increased abundance of Cholesterol], in Serum (PMID 28624443)
- CCN1 protein inhibits the reaction [pterostilbene inhibits the reaction [[Ethanol results in decreased cholesterol homeostasis] which results in increased abundance of Cholesterol]], in Liver (PMID 34405320)
- CD36 protein promotes the reaction [2,3,5-trichloro-6-phenyl-(1,4)benzoquinone promotes the reaction [[malondialdehyde-low density lipoprotein, human results in decreased cholesterol homeostasis] which results in increased abundance of Cholesterol]], in RAW 264.7 Cells (PMID 32434321)
- CD36 protein promotes the reaction [[malondialdehyde-low density lipoprotein, human results in decreased cholesterol homeostasis] which results in increased abundance of Cholesterol], in RAW 264.7 Cells (PMID 32434321)
- [[Cholesterol, Dietary co-treated with Sodium Cholate] results in decreased cholesterol homeostasis] which results in increased abundance of Cholesterol, in Liver (PMID 27394961)
- [[Cholesterol, Dietary co-treated with Sodium Cholate] results in decreased cholesterol homeostasis] which results in increased abundance of Cholesterol, in Serum (PMID 27394961)
- [Cholic Acid results in increased cholesterol homeostasis] which results in decreased abundance of Cholesterol, in Liver (PMID 30996006)
- [Cholic Acid results in increased cholesterol homeostasis] which results in decreased abundance of Cholesterol, in Plasma (PMID 30996006)
- [Cholic Acid results in increased cholesterol homeostasis] which results in increased abundance of Cholesterol, in Bile (PMID 30996006)
- [Cholic Acid results in increased cholesterol homeostasis] which results in increased abundance of Cholesterol, in Feces (PMID 30996006)
- [[Choline deficiency co-treated with Amino Acids co-treated with Dietary Fats] results in decreased cholesterol homeostasis] which results in decreased abundance of Cholesterol, in Serum (PMID 32579995)
- cucurbitacin B inhibits the reaction [[Carbon Tetrachloride results in decreased cholesterol homeostasis] which results in increased abundance of Cholesterol], in Blood (PMID 29250925)
- [cypermethrin results in decreased cholesterol homeostasis] which results in increased abundance of Cholesterol, in Liver (PMID 31659573)
- [Dietary Fats affects cholesterol homeostasis] which results in increased abundance of Cholesterol, in Plasma (PMID 28554169)
- [Dietary Fats affects cholesterol homeostasis] which results in increased abundance of Cholesterol, in Liver (PMID 28554169)
- [Dietary Fats affects cholesterol homeostasis] which results in increased abundance of Cholesterol, in Muscle, Skeletal (PMID 28554169)
- [[Dietary Fats co-treated with Cholesterol, Dietary] results in decreased cholesterol homeostasis] which results in increased abundance of Cholesterol, in Serum (PMID 34601004)
- [[Dietary Fats co-treated with Dietary Sucrose] results in decreased cholesterol homeostasis] which results in increased abundance of Cholesterol, in Liver (PMID 28275691)
- [[Dietary Fats co-treated with Dietary Sucrose] results in decreased cholesterol homeostasis] which results in increased abundance of Cholesterol, in Plasma (PMID 28275691)
- [[Dietary Fats co-treated with Particulate Matter] results in decreased cholesterol homeostasis] which results in increased abundance of Cholesterol, in Blood (PMID 27128347)
- [[Dietary Fats co-treated with perfluorooctane sulfonic acid] results in decreased cholesterol homeostasis] which results in increased abundance of Cholesterol, in Serum (PMID 32979393)
- [[Dietary Fats co-treated with Streptozocin] results in decreased cholesterol homeostasis] which results in increased abundance of Cholesterol, in Blood (PMID 29382564)
- [[Dietary Fats co-treated with Streptozocin] results in decreased cholesterol homeostasis] which results in increased abundance of Cholesterol, in Plasma (PMID 29988851)
- [[Dietary Fats co-treated with Streptozocin] results in decreased cholesterol homeostasis] which results in increased abundance of Cholesterol, in Kidney (PMID 29988851)
- [Dietary Fats results in decreased cholesterol homeostasis] which results in increased abundance of Cholesterol, in Liver (PMID 28673684, 30745416, 35390440)
- [Dietary Fats results in decreased cholesterol homeostasis] which results in increased abundance of Cholesterol, in Serum (PMID 27960282, 28673684, 29097212)
- [Dietary Fats results in decreased cholesterol homeostasis] which results in increased abundance of Cholesterol, in Plasma (PMID 30713255, 32639145)
- [Dietary Fats results in decreased cholesterol homeostasis] which results in increased abundance of Cholesterol, in Blood (PMID 29382564)
- [Dietary Fats results in decreased cholesterol homeostasis] which results in increased abundance of Cholesterol, in Kidney (PMID 29988851)
- [Enalapril affects cholesterol homeostasis] which results in decreased abundance of Cholesterol, in Heart (PMID 25037058)
- [enilconazole results in decreased cholesterol homeostasis] which results in decreased abundance of Cholesterol, in Testis (PMID 30853599)
- [enilconazole results in decreased cholesterol homeostasis] which results in increased abundance of Cholesterol, in Serum (PMID 29451352)
- [Estrogens deficiency results in decreased cholesterol homeostasis] which results in increased abundance of Cholesterol, in Plasma (PMID 30453296)
- [Ethanol results in decreased cholesterol homeostasis] which results in increased abundance of Cholesterol, in Plasma (PMID 29317476)
- [Ethanol results in decreased cholesterol homeostasis] which results in increased abundance of Cholesterol, in Liver (PMID 29317476, 34405320)
- FGF15 gene mutant form inhibits the reaction [[Dietary Fats results in decreased cholesterol homeostasis] which results in increased abundance of Cholesterol], in Liver (PMID 28673684)
- [Fructose affects cholesterol homeostasis] which results in increased abundance of Cholesterol, in Plasma (PMID 39519554)
- [geraniol affects cholesterol homeostasis] which results in decreased abundance of Cholesterol, in Plasma (PMID 26141755)
- [geraniol results in decreased cholesterol homeostasis] which results in decreased abundance of Cholesterol, in Serum (PMID 24875281)
- Glucagon analog inhibits the reaction [[[Dietary Fats co-treated with Streptozocin] results in decreased cholesterol homeostasis] which results in increased abundance of Cholesterol], in Plasma (PMID 29988851)
- Glucagon analog inhibits the reaction [[[Dietary Fats co-treated with Streptozocin] results in decreased cholesterol homeostasis] which results in increased abundance of Cholesterol], in Kidney (PMID 29988851)
- Glucagon analog inhibits the reaction [[Dietary Fats results in decreased cholesterol homeostasis] which results in increased abundance of Cholesterol], in Kidney (PMID 29988851)
- [[Lipopolysaccharides co-treated with Dietary Fats] results in decreased cholesterol homeostasis] which results in increased abundance of Cholesterol, in Serum (PMID 28624443)
- [malondialdehyde-low density lipoprotein, human results in decreased cholesterol homeostasis] which results in increased abundance of Cholesterol, in RAW 264.7 Cells (PMID 32434321)
- [[Methionine deficiency co-treated with Choline deficiency] results in decreased cholesterol homeostasis] which results in increased abundance of Cholesterol, in Liver (PMID 28133511, 30745416)
- [[Methionine deficiency co-treated with Choline deficiency] results in decreased cholesterol homeostasis] which results in increased abundance of Cholesterol, in Serum (PMID 28133511)
- neohesperidin inhibits the reaction [[Dietary Fats affects cholesterol homeostasis] which results in increased abundance of Cholesterol], in Liver (PMID 28554169)
- neohesperidin inhibits the reaction [[Dietary Fats affects cholesterol homeostasis] which results in increased abundance of Cholesterol], in Muscle, Skeletal (PMID 28554169)
- neohesperidin inhibits the reaction [[Dietary Fats affects cholesterol homeostasis] which results in increased abundance of Cholesterol], in Plasma (PMID 28554169)
- [nilotinib results in decreased cholesterol homeostasis] which results in increased abundance of Cholesterol, in Serum (PMID 32771489)
- [NR1H4 protein mutant form affects cholesterol homeostasis] which results in decreased abundance of Cholesterol, in Bile (PMID 30996006)
- [NR1H4 protein mutant form affects cholesterol homeostasis] which results in decreased abundance of Cholesterol, in Feces (PMID 30996006)
- [NR1H4 protein mutant form affects cholesterol homeostasis] which results in increased abundance of Cholesterol, in Liver (PMID 30996006)
- [NR1H4 protein mutant form affects cholesterol homeostasis] which results in increased abundance of Cholesterol, in Plasma (PMID 30996006)
- NR1H4 protein promotes the reaction [[Cholic Acid results in increased cholesterol homeostasis] which results in decreased abundance of Cholesterol], in Liver (PMID 30996006)
- NR1H4 protein promotes the reaction [[Cholic Acid results in increased cholesterol homeostasis] which results in decreased abundance of Cholesterol], in Plasma (PMID 30996006)
- NR1H4 protein promotes the reaction [[Cholic Acid results in increased cholesterol homeostasis] which results in increased abundance of Cholesterol], in Bile (PMID 30996006)
- NR1H4 protein promotes the reaction [[Cholic Acid results in increased cholesterol homeostasis] which results in increased abundance of Cholesterol], in Feces (PMID 30996006)
- obeticholic acid inhibits the reaction [[Dietary Fats results in decreased cholesterol homeostasis] which results in increased abundance of Cholesterol], in Liver (PMID 30745416)
- obeticholic acid inhibits the reaction [[Dietary Fats results in decreased cholesterol homeostasis] which results in increased abundance of Cholesterol], in Serum (PMID 30745416)
- obeticholic acid inhibits the reaction [[[Methionine deficiency co-treated with Choline deficiency] results in decreased cholesterol homeostasis] which results in increased abundance of Cholesterol], in Liver (PMID 30745416)
- olaparib inhibits the reaction [[Ethanol results in decreased cholesterol homeostasis] which results in increased abundance of Cholesterol], in Plasma (PMID 29317476)
- [paricalcitol affects cholesterol homeostasis] which results in decreased abundance of Cholesterol, in Heart (PMID 25037058)
- [paricalcitol affects cholesterol homeostasis] which results in increased abundance of Cholesterol, in Plasma (PMID 25037058)
- [perfluorohexanesulfonic acid affects cholesterol homeostasis] which results in decreased abundance of Cholesterol, in Serum (PMID 29694846)
- perfluorooctane sulfonic acid inhibits the reaction [[Dietary Fats results in decreased cholesterol homeostasis] which results in increased abundance of Cholesterol], in Serum (PMID 32979393)
- Plant Extracts inhibits the reaction [[Dietary Fats results in decreased cholesterol homeostasis] which results in increased abundance of Cholesterol], in Plasma (PMID 30713255)
- pterostilbene inhibits the reaction [[Ethanol results in decreased cholesterol homeostasis] which results in increased abundance of Cholesterol], in Liver (PMID 34405320)
- [puag-haad results in increased cholesterol homeostasis] which results in decreased abundance of Cholesterol, in Serum (PMID 30577593)
- [Resveratrol results in increased cholesterol homeostasis] which results in decreased abundance of Cholesterol, in Serum (PMID 25954969)
- rucaparib inhibits the reaction [[Ethanol results in decreased cholesterol homeostasis] which results in increased abundance of Cholesterol], in Plasma (PMID 29317476)
- Silymarin inhibits the reaction [[Carbon Tetrachloride results in decreased cholesterol homeostasis] which results in increased abundance of Cholesterol], in Blood (PMID 29250925)
- Silymarin inhibits the reaction [[Dietary Fats results in decreased cholesterol homeostasis] which results in increased abundance of Cholesterol], in Plasma (PMID 30713255)
- [sodium arsenite results in decreased cholesterol homeostasis] which results in increased abundance of Cholesterol, in Serum (PMID 31532247)
- Sodium Selenite affects the reaction [[cypermethrin results in decreased cholesterol homeostasis] which results in increased abundance of Cholesterol], in Liver (PMID 31659573)
- [Sodium Selenite results in decreased cholesterol homeostasis] which results in increased abundance of Cholesterol, in Liver (PMID 31659573)
- [SRC protein affects cholesterol homeostasis] which results in decreased abundance of Cholesterol, in Plasma (PMID 30996006)
- [SRC protein affects cholesterol homeostasis] which results in decreased abundance of Cholesterol, in Liver (PMID 30996006)
- [SRC protein affects cholesterol homeostasis] which results in increased abundance of Cholesterol, in Feces (PMID 30996006)
- [SRC protein affects cholesterol homeostasis] which results in increased abundance of Cholesterol, in Bile (PMID 30996006)
- tectorigenin inhibits the reaction [[Dietary Fats results in decreased cholesterol homeostasis] which results in increased abundance of Cholesterol], in Serum (PMID 35390440)
- tectorigenin inhibits the reaction [[Dietary Fats results in decreased cholesterol homeostasis] which results in increased abundance of Cholesterol], in Liver (PMID 35390440)
- Vitamin K 3 promotes the reaction [[Estrogens deficiency results in decreased cholesterol homeostasis] which results in increased abundance of Cholesterol], in Plasma (PMID 30453296)
- [1,3-dichloro-2-propanol affects cholesterol metabolic process] which results in increased abundance of Cholesterol, in Serum (PMID 30092300)
- [1,3-dichloro-2-propanol affects cholesterol metabolic process] which results in increased abundance of Cholesterol, in Liver (PMID 30092300)
- [1-Naphthylisothiocyanate results in increased cholesterol metabolic process] which results in increased abundance of Cholesterol, in Serum (PMID 29737914)
- 2-(2,5-difluorophenyl)-5-(2-(methylsulfonyl)-2,6-dihydropyrrolo(3,4-c)pyrazol-5(4H)-yl)tetrahydro-2H-pyran-3-amine inhibits the reaction [[Dietary Fats affects cholesterol metabolic process] which results in increased abundance of Cholesterol], in Serum (PMID 34533252)
- [2,3,5-trichloro-6-phenyl-(1,4)benzoquinone promotes the reaction [[APOE protein affects the susceptibility to Dietary Fats] which affects cholesterol metabolic process]] which affects the abundance of Cholesterol, in Aorta (PMID 35349355)
- [[2-chloro-N-(4-chlorobiphenyl-2-yl)nicotinamide co-treated with Captan co-treated with Chlorpyrifos co-treated with thiacloprid co-treated with Thiophanate co-treated with Ziram] affects cholesterol metabolic process] which results in increased abundance of Cholesterol, in Plasma (PMID 32745781)
- [3,4,5,3',4'-pentachlorobiphenyl affects cholesterol metabolic process] which results in increased abundance of Cholesterol, in Liver (PMID 39197524)
- [4-hydroxyphenyl 4-isopropoxyphenylsulfone affects cholesterol metabolic process] which affects the abundance of Cholesterol, in Liver (PMID 39298647)
- [4-hydroxyphenyl 4-isopropoxyphenylsulfone affects cholesterol metabolic process] which results in increased abundance of Cholesterol, in Serum (PMID 39298647)
- 4-phenylbutyric acid inhibits the reaction [[triptolide affects cholesterol metabolic process] which results in increased abundance of Cholesterol], in Serum (PMID 36520315)
- Acetylcysteine inhibits the reaction [[Valproic Acid affects cholesterol metabolic process] which results in increased abundance of Cholesterol], in Liver (PMID 33007364)
- [Acetylmuramyl-Alanyl-Isoglutamine affects cholesterol metabolic process] which results in decreased abundance of Cholesterol, in Serum (PMID 21282739)
- Acetylmuramyl-Alanyl-Isoglutamine promotes the reaction [[Pamidronate affects cholesterol metabolic process] which results in decreased abundance of Cholesterol], in Serum (PMID 21282739)
- Acrylamide inhibits the reaction [[Streptozocin affects cholesterol metabolic process] which results in increased abundance of Cholesterol], in Serum (PMID 34896238)
- Acrylamide inhibits the reaction [[Streptozocin affects cholesterol metabolic process] which results in increased abundance of Cholesterol], in Liver (PMID 34896238)
- AHR protein affects the reaction [[1-Naphthylisothiocyanate results in increased cholesterol metabolic process] which results in increased abundance of Cholesterol], in Serum (PMID 29737914)
- [[Air Pollutants results in increased abundance of Particulate Matter] which affects cholesterol metabolic process] which results in increased abundance of Cholesterol, in Liver (PMID 32780721)
- [[Air Pollutants results in increased abundance of Particulate Matter] which affects cholesterol metabolic process] which results in increased abundance of Cholesterol, in Serum (PMID 39979029)
- allyl sulfide inhibits the reaction [[Valproic Acid affects cholesterol metabolic process] which results in increased abundance of Cholesterol], in Liver (PMID 33007364)
- APOE protein affects the reaction [[Methylmercury Compounds affects cholesterol metabolic process] which results in increased abundance of Cholesterol], in Serum (PMID 34670124)
- [[APOE protein affects the susceptibility to Dietary Fats] which affects cholesterol metabolic process] which affects the abundance of Cholesterol, in Serum (PMID 32976958, 34426332, 38237221)
- [[APOE protein affects the susceptibility to Dietary Fats] which affects cholesterol metabolic process] which affects the abundance of Cholesterol, in Liver (PMID 32976958)
- [A protein affects cholesterol metabolic process] which results in increased abundance of Cholesterol, in Serum (PMID 37769864)
- [aroclor 1260 affects cholesterol metabolic process] which results in decreased abundance of Cholesterol, in Plasma (PMID 33788613)
- [Arsenic affects cholesterol metabolic process] which results in increased abundance of Cholesterol, in Liver (PMID 39317010)
- Arsenic Trioxide affects the reaction [[[APOE protein affects the susceptibility to Dietary Fats] which affects cholesterol metabolic process] which affects the abundance of Cholesterol], in Serum (PMID 38237221)
- [astaxanthine affects cholesterol metabolic process] which results in decreased abundance of Cholesterol, in Serum (PMID 33132140)
- Atorvastatin inhibits the reaction [[[APOE protein affects the susceptibility to Dietary Fats] which affects cholesterol metabolic process] which affects the abundance of Cholesterol], in Liver (PMID 32976958)
- Atorvastatin inhibits the reaction [[[APOE protein affects the susceptibility to Dietary Fats] which affects cholesterol metabolic process] which affects the abundance of Cholesterol], in Serum (PMID 32976958)
- Atorvastatin inhibits the reaction [[Dietary Fats affects cholesterol metabolic process] which results in increased abundance of Cholesterol], in Serum (PMID 36006763)
- [Benzo(a)pyrene affects cholesterol metabolic process] which affects the abundance of Cholesterol, in Spleen, T-Lymphocytes, Cytosol (PMID 30664314)
- [Benzo(a)pyrene affects cholesterol metabolic process] which affects the abundance of Cholesterol, in Spleen, T-Lymphocytes, Cell Nucleus (PMID 30664314)
- [bisphenol A affects cholesterol metabolic process] which results in increased abundance of Cholesterol, in Liver (PMID 33221593, 37701206)
- [bisphenol A affects cholesterol metabolic process] which results in increased abundance of Cholesterol, in Serum (PMID 37701206)
- [butachlor affects cholesterol metabolic process] which results in increased abundance of Cholesterol, in Serum (PMID 34351278)
- [[Cadmium Chloride results in increased abundance of Cadmium] which affects cholesterol metabolic process] which results in increased abundance of Cholesterol, in Liver (PMID 37236586)
- [Cadmium Chloride results in increased cholesterol metabolic process] which results in increased abundance of Cholesterol, in Serum (PMID 31152847)
